TRIM72
Organism: Homo sapiens

Complexes listed under this subunit:
TRIM72 x2 [PDB; PDB:7y4s, PDB:7xt2]